3,7-bis(2-hydroxyethyl)icaritin
Homo sapiens, Comparative Toxicogenomics Database, MeSH C532608

3,7-bis(2-hydroxyethyl)icaritin results in decreased activity of protein:
- PDE5A (PMID 18778098)
